SynGO synapse annotation of Kcnc4
GO-CAM causal activity model. Organism: Rattus norvegicus.
Rationale: Immunohistochemistry and EM in brainstem and spinal cord of Wistar rats 22/1/2017 Pim: -"Intrinsic component ..." element derived from the TM domains of the Kv channel subunit.. Experimental description: MM p.1002: Briefly, Wistar rats (150 -200 g; n

Annotated activities:
1. activity of Kcnc4 [electron microscopy, immunodetection assay: PMID 15207333]
   occurs in: postsynaptic membrane (part of spinal cord) [PMID 15207333]

2. activity of Kcnc4 [electron microscopy, immunodetection assay: PMID 15207333]
   occurs in: postsynaptic membrane (part of brainstem) [PMID 15207333]

Gene products: Kcnc4